MNXR161723: Phospholipid: diacylglycerol acyltransferase (14:0/20:5(5Z,8Z,11Z,14Z,17Z)/16:0)

Reaction: 1,2-Diacyl-sn-glycerol(14:0/20:5(5Z,8Z,11Z,14Z,17Z)) (MNXM1091508) + Phosphatidylethanolamine(14:0/16:0) (MNXM1093835) = Triacylglycerol (14:0/20:5(5Z,8Z,11Z,14Z,17Z)/16:0) (MNXM1094163) + 1-tetradecanoyl-sn-glycero-3-phosphoethanolamine (MNXM1369092)
Not balanced or not checked.
Compounds:
- 1,2-Diacyl-sn-glycerol(14:0/20:5(5Z,8Z,11Z,14Z,17Z)) (MNXM1091508; biggM:12dgr140205n3)
- Phosphatidylethanolamine(14:0/16:0) (MNXM1093835; biggM:pe140160)
- Triacylglycerol (14:0/20:5(5Z,8Z,11Z,14Z,17Z)/16:0) (MNXM1094163; biggM:tag140205n3160)
- 1-tetradecanoyl-sn-glycero-3-phosphoethanolamine (MNXM1369092; chebi:84299), C19H40NO7P, charge 0, SMILES CCCCCCCCCCCCCC(=O)OC[C@@H](O)COP(=O)([O-])OCC[NH3+]

The same reaction in each source database:
- BiGG PLDAGAT_MYRS_EPA_PALM_PE_9_c (Phospholipid: diacylglycerol acyltransferase (14:0/20:5(5Z,8Z,11Z,14Z,17Z)/16:0)): 1-Acyl-sn-glycero-3-phosphoethanolamine (n-C14:0) + Triacylglycerol (14:0/20:5(5Z,8Z,11Z,14Z,17Z)/16:0) = 1,2-Diacyl-sn-glycerol(14:0/20:5(5Z,8Z,11Z,14Z,17Z)) + Phosphatidylethanolamine(14:0/16:0)
